MNXR172949: glycine hydroxymethyltransferase

Reaction: (6R)-5,10-methylene-5,6,7,8-tetrahydrofolate (MNXM1102150) + glycine (MNXM29) + H2O (WATER) = (6S)-5,6,7,8-tetrahydrofolate (MNXM1103936) + D-serine (MNXM694)
Mass and charge balanced.
EC numbers: 2.1.2.1 (glycine hydroxymethyltransferase)

The same reaction in each source database:
- SABIO-RK 15181: 5,6,7,8-Tetrahydrofolate + D-Serine = H2O + Glycine + 5,10-Methylenetetrahydrofolate
